# SoxR regulon

Organism: Erwinia amylovora ATCC 49946
Source: RegPrecise 3
Regulator type: Transcription factor
Regulation mode: activator (repressor)
Size: 2 genes in 2 operons
Method: comparative genomics reconstruction; positions are relative to the first gene's start codon

Regulated operons:
Operon soxR
  Site: TCCTCAAGTTTACTTGAGGT at -30 (score 7.1)
  soxR (EAM_0317): Redox-sensitive transcriptional activator, MerR family
Operon soxS
  Site: ACCTCAAGTAAACTTGAGGA at -92 (score 7.1)
  soxS (EAM_0316): Transcriptional activator of superoxide response regulon, AraC family

Biological process: Superoxide stress response
Effector: Paraquat
Regulator family: MerR
Regulator locus tag: EAM_0317
Regulog: SoxR - Enterobacteriales
